Model illustrating the transport of circulating glucose and light signaling in WT and RP
Metabolic regulation of visual acuity. Douglas Emery, et al. Sci Adv. 2025 Jun 27;11(26). PMC12204160, F8

Illustration of glucose transport from the choroid circulation to the outer retina, its metabolism to GABA, and the targeted ON bipolar signaling pathway. Glucose transport to the outer retina diminishes in RP with the loss of abundant rod OSs (ROSs), leading to reduced GABA synthesis centered in GABAergic amacrine cells. GABA is required to suppress the initial ON cone bipolar signal, and with reduced retinal GABA in RP, the cells become hyperresponsive to light. Transmission of this deregulated signal downstream to RGC causes an ON > OFF imbalance, highlighted by a positive PERG and diminished detection of changes in luminance and contrast. Retinal GABA synthesis can be restored in RP by subretinal injection of WT rod OSs that reestablish glucose transport from the RPE to the outer retina. The GABAA receptor agonist Ativan can restore cone pathway regulation for detection of luminance changes and contrast in the face of diminished retinal GABA in RP
